Organism: Homo sapiens
Source: UniProt tissue, tissue

Members (2):
1. CSTA, NLRP1

Category: Skin throughout the epidermis